MNXR170850: reaction in the MetaNetX namespace

Reaction: an acyl-3-O-(beta-D-galactosyl)-sn-glycerol + a fatty acid = a 1,2-diacyl-3-O-(beta-D-galactosyl)-sn-glycerol + H2O
Not balanced or not checked.
Compounds:
- an acyl-3-O-(beta-D-galactosyl)-sn-glycerol (MNXM1089470; chebi:141434), C9H16O8*2, charge 0, SMILES [*]OC[C@H](CO[C@@H]1O[C@H](CO)[C@H](O)[C@H](O)[C@H]1O)O[*]
- a fatty acid (MNXM1371144; chebi:28868), CO2*, charge -1, SMILES [*]C(=O)[O-]
- a 1,2-diacyl-3-O-(beta-D-galactosyl)-sn-glycerol (MNXM741362; chebi:17615), C11H16O10*2, charge 0, SMILES [*]C(=O)OC[C@H](CO[C@@H]1O[C@H](CO)[C@H](O)[C@H](O)[C@H]1O)OC([*])=O
- H2O (WATER; mnx:WATER), H2O, charge 0, SMILES [H]O[H]

The same reaction in each source database:
- Rhea 57084: a 1,2-diacyl-3-O-(beta-D-galactosyl)-sn-glycerol + H2O = an acyl-3-O-(beta-D-galactosyl)-sn-glycerol + a fatty acid + H(+)
